cardiolipin biosynthesis
Source: HumanCyc, through Pathway Commons. Organism: Homo sapiens.
Pathway Commons derived these pairs by rule from the database's reactions. Any PMIDs belong to those reactions, and may not test the pair.

Relations between its molecules:
PGS1 catalyses a step that precedes the step catalysed by PTPMT1 [PMID 14702039, 21641550].
PTPMT1 catalyses a step that precedes the step catalysed by CRLS1 [PMID 16457353, 16547353, 16678169, 21641550].
CDP-diacylglycerol is consumed under control of CRLS1 [PMID 16457353]; PGS1.
1-(3-sn-phosphatidyl)-sn-glycerol 3-phosphate is consumed under control of PTPMT1 [PMID 21641550].
sn-glycerol 3-phosphate(2-) is consumed under control of PGS1 [PMID 10799718, 14702039].
1,2-diacyl-sn-glycero-3-phospho-(1'-sn-glycerol)(1-) is consumed under control of CRLS1 [PMID 16457353, 16547353, 16678169].
CDP-diacylglycerol is used to produce 1-(3-sn-phosphatidyl)-sn-glycerol 3-phosphate, cardiolipin(2-), cytidine 5'-monophosphate(2-).
1-(3-sn-phosphatidyl)-sn-glycerol 3-phosphate is used to produce 1,2-diacyl-sn-glycero-3-phospho-(1'-sn-glycerol)(1-).
sn-glycerol 3-phosphate(2-) is used to produce 1-(3-sn-phosphatidyl)-sn-glycerol 3-phosphate; cytidine 5'-monophosphate(2-) [PMID 10799718, 14702039].
1,2-diacyl-sn-glycero-3-phospho-(1'-sn-glycerol)(1-) is used to produce cytidine 5'-monophosphate(2-) [PMID 16547353, 16678169]; cardiolipin(2-).
CRLS1 controls production of cytidine 5'-monophosphate(2-) [PMID 10799718, 16457353, 16547353, 16678169]; cardiolipin(2-) [PMID 16457353, 16678169].
PGS1 controls production of 1-(3-sn-phosphatidyl)-sn-glycerol 3-phosphate; cytidine 5'-monophosphate(2-) [PMID 10799718, 14702039].
PTPMT1 controls production of 1,2-diacyl-sn-glycero-3-phospho-(1'-sn-glycerol)(1-) [PMID 21641550].
CDP-diacylglycerol reacts with 1,2-diacyl-sn-glycero-3-phospho-(1'-sn-glycerol)(1-), sn-glycerol 3-phosphate(2-).

Genes (3): CRLS1, PGS1, PTPMT1
Small molecules (6): 1,2-diacyl-sn-glycero-3-phospho-(1'-sn-glycerol)(1-); 1-(3-sn-phosphatidyl)-sn-glycerol 3-phosphate; CDP-diacylglycerol; cardiolipin(2-); cytidine 5'-monophosphate(2-); sn-glycerol 3-phosphate(2-)